Organism: Saccharopolyspora erythraea (strain ATCC 11635 / DSM 40517 / JCM 4748 / NBRC 13426 / NCIMB 8594 / NRRL 2338)

Sub-pathway: succinyl-CoA from propanoyl-CoA
Step 1 of 3: Propionyl-CoA carboxylase beta chain, gene pccB (SACE_3398), UniProt P53003, EC 6.4.1.3
  propanoyl-CoA + hydrogencarbonate + ATP = (S)-methylmalonyl-CoA + ADP + phosphate + H(+) [RHEA:23720]

Pathway: propanoyl-CoA degradation (metabolic intermediate metabolism) in Saccharopolyspora erythraea (strain ATCC 11635 / DSM 40517 / JCM 4748 / NBRC 13426 / NCIMB 8594 / NRRL 2338).
